A NOVEL PHARMACOLOGIC INHIBITOR OF THE NLRP3 INFLAMMASOME LIMITS MYOCARDIAL INJURY FOLLOWING ISCHEMIA-REPERFUSION IN THE MOUSE
A NOVEL PHARMACOLOGIC INHIBITOR OF THE NLRP3 INFLAMMASOME LIMITS MYOCARDIAL INJURY FOLLOWING ISCHEMIA-REPERFUSION IN THE MOUSE. Carlo Marchetti, et al. J Cardiovasc Pharmacol. ;63(4):316-322. PMC3980088, F1

A schematic for the synthesis of 16673-34-0 is provided.
